Mogroside IE
KEGG compound C21783

Properties:
* Formula: C36H62O9
* Exact mass: 638.4394
* Mol weight: 638.87

Reactions:
* UDP-glucose + Mogrol <=> Mogroside IE + UDP (R11939, EC 2.4.1.350)

Cross-references:
* PubChem: 354339126
